# Protocadherin beta-11 (gene PCDHB11, UniProt Q9Y5F2, HMDBP07901, locus 5q31); also called PCDH-beta-11

Organism: Homo sapiens
Location: Cell membrane; Single-pass type I membrane protein
General function: Involved in calcium ion binding
Specific function: Potential calcium-dependent cell-adhesion protein. May be involved in the establishment and maintenance of specific neuronal connections in the brain
Domains: Cadherin (PF00028), Cadherin_2 (PF08266)

## Associated metabolites
Calcium

## Gene Ontology
Component: cell part; membrane; plasma membrane
Function: ion binding; cation binding; metal ion binding; binding; calcium ion binding
Process: cellular process; cell adhesion; cell-cell adhesion; homophilic cell adhesion

## References
PMID 15489334, PMID 10380929, PMID 11322959